sodium arsenite (part 62 of 66)
Homo sapiens, Comparative Toxicogenomics Database, MeSH C017947

- [sodium arsenite results in increased positive regulation of protein import into nucleus] which affects the localization of NFE2L2 protein, in Colon, Cell Line, Tumor (PMID 28229933)
- [sodium arsenite results in increased positive regulation of protein import into nucleus] which affects the localization of NFE2L2 protein, in Keratinocytes, Cell Line, Transformed (PMID 28229933)
- [sodium arsenite results in increased positive regulation of protein import into nucleus] which affects the localization of RELA protein, in A549 Cells (PMID 30442959)
- sodium arsenite affects positive regulation of protein kinase B signaling, in Urinary Tract, Epithelial Cells, Cell Line (PMID 23968725)
- sodium arsenite results in increased positive regulation of protein kinase B signaling, in HaCaT Cells (PMID 39490166)
- YTHDF2 promotes the reaction [sodium arsenite results in increased positive regulation of protein kinase B signaling], in HaCaT Cells (PMID 39490166)
- benzyloxycarbonylleucyl-leucyl-leucine aldehyde inhibits the reaction [sodium arsenite results in increased positive regulation of protein localization to centrosome], in HEK293 Cells (PMID 24942733)
- benzyloxycarbonylleucyl-leucyl-leucine aldehyde inhibits the reaction [[sodium arsenite results in increased positive regulation of protein localization to centrosome] which affects the localization of LRRK2 protein], in HEK293 Cells (PMID 24942733)
- lactacystin inhibits the reaction [sodium arsenite results in increased positive regulation of protein localization to centrosome], in HEK293 Cells (PMID 24942733)
- lactacystin inhibits the reaction [[sodium arsenite results in increased positive regulation of protein localization to centrosome] which affects the localization of LRRK2 protein], in HEK293 Cells (PMID 24942733)
- sodium arsenite results in increased positive regulation of protein localization to centrosome, in HEK293 Cells (PMID 24942733)
- [sodium arsenite results in increased positive regulation of protein localization to centrosome] which affects the localization of LRRK2 protein, in HEK293 Cells (PMID 24942733)
- [sodium arsenite results in increased positive regulation of protein localization to centrosome] which affects the localization of LRRK2 protein mutant form, in HEK293 Cells (PMID 24942733)
- sodium arsenite inhibits the reaction [Mitomycin results in increased positive regulation of protein localization to chromatin] (PMID 28535027)
- sodium arsenite inhibits the reaction [[Mitomycin results in increased positive regulation of protein localization to chromatin] which affects the localization of FANCD2 protein] (PMID 28535027)
- sodium arsenite results in increased positive regulation of protein localization to nucleolus, in HeLa Cells (PMID 24205981)
- [sodium arsenite results in increased positive regulation of protein localization to nucleolus] which affects the localization of SERBP1 protein, in HeLa Cells (PMID 24205981)
- sodium arsenite results in increased positive regulation of protein localization to nucleus, in Jurkat Cells (PMID 32866568)
- sodium arsenite results in increased positive regulation of protein localization to nucleus, in HeLa Cells (PMID 30186748)
- [sodium arsenite results in increased positive regulation of protein localization to nucleus] which affects the localization of HSF1 protein, in HeLa Cells (PMID 30186748)
- [sodium arsenite results in increased positive regulation of protein localization to nucleus] which affects the localization of NFE2L2 protein, in Jurkat Cells (PMID 32866568)
- [sodium arsenite results in increased positive regulation of protein localization to nucleus] which affects the localization of NFE2L2 protein, in HeLa Cells (PMID 30186748)
- sodium arsenite inhibits the reaction [INS protein results in increased positive regulation of protein localization to plasma membrane], in Neural Stem Cells, Cell Line, Tumor (PMID 29526746)
- sodium arsenite inhibits the reaction [[INS protein results in increased positive regulation of protein localization to plasma membrane] which affects the localization of SLC2A1 protein], in Neural Stem Cells, Cell Line, Tumor (PMID 29526746)
- sodium arsenite inhibits the reaction [[INS protein results in increased positive regulation of protein localization to plasma membrane] which affects the localization of SLC2A3 protein], in Neural Stem Cells, Cell Line, Tumor (PMID 29526746)
- sodium arsenite inhibits the reaction [Mitomycin results in increased positive regulation of protein monoubiquitination], in HeLa Cells (PMID 28535027)
- sodium arsenite inhibits the reaction [Mitomycin results in increased positive regulation of protein monoubiquitination], in HEK293 Cells (PMID 28535027)
- sodium arsenite inhibits the reaction [[Mitomycin results in increased positive regulation of protein monoubiquitination] which results in increased ubiquitination of FANCD2 protein], in HeLa Cells (PMID 28535027)
- sodium arsenite inhibits the reaction [[Mitomycin results in increased positive regulation of protein monoubiquitination] which results in increased ubiquitination of FANCD2 protein], in HEK293 Cells (PMID 28535027)
- PML protein mutant form inhibits the reaction [sodium arsenite results in increased positive regulation of protein oligomerization], in HEK293 Cells (PMID 28125064)
- sodium arsenite results in increased positive regulation of protein oligomerization, in HEK293 Cells (PMID 28125064, 28359760)
- [sodium arsenite results in increased positive regulation of protein oligomerization] promotes the reaction [SQSTM1 protein binds to SQSTM1 protein], in HEK293 Cells (PMID 28359760)
- sodium arsenite results in increased positive regulation of protein oxidation, in Erythrocytes (PMID 29732668)
- sodium arsenite results in increased positive regulation of protein polyubiquitination, in HEK293 Cells (PMID 28359760)
- [sodium arsenite results in increased positive regulation of protein polyubiquitination] which results in increased ubiquitination of SQSTM1 protein, in HEK293 Cells (PMID 28359760)
- sodium arsenite results in increased positive regulation of pyroptosis, in Liver, Hepatocytes, Cell Line (PMID 38689138)
- 2-tert-butylhydroquinone inhibits the reaction [sodium arsenite results in increased positive regulation of reactive oxygen species biosynthetic process], in Bronchi, Epithelial Cells, Cell Line, Transformed (PMID 27774770)
- Acetylcysteine inhibits the reaction [[Cadmium Chloride co-treated with sodium arsenite] results in increased positive regulation of reactive oxygen species biosynthetic process], in Trophoblasts, Cell Line, Tumor (PMID 29408318)
- Acetylcysteine inhibits the reaction [[HRAS protein mutant form results in increased susceptibility to sodium arsenite] which affects positive regulation of reactive oxygen species biosynthetic process], in Urinary Bladder, Epithelium, Cells, Cultured (PMID 25199681)
- Acetylcysteine inhibits the reaction [sodium arsenite affects positive regulation of reactive oxygen species biosynthetic process], in Hepatocytes, Cell Line (PMID 19536524)
- Acetylcysteine inhibits the reaction [sodium arsenite affects positive regulation of reactive oxygen species biosynthetic process], in Kidney Tubules, Proximal, Epithelial Cells, Cell Line (PMID 24961358)
- Acetylcysteine inhibits the reaction [sodium arsenite results in increased positive regulation of reactive oxygen species biosynthetic process], in Bronchi, Epithelial Cells, Cell Line, Transformed (PMID 27774770)
- Acetylcysteine inhibits the reaction [sodium arsenite results in increased positive regulation of reactive oxygen species biosynthetic process], in Kidney Tubules, Proximal, Epithelial Cells, Cell Line (PMID 26404762)
- Acetylcysteine inhibits the reaction [sodium arsenite results in increased positive regulation of reactive oxygen species biosynthetic process], in THP-1 Cells, Macrophages (PMID 31150806)
- Acetylcysteine inhibits the reaction [sodium arsenite results in increased positive regulation of reactive oxygen species biosynthetic process], in HaCaT Cells (PMID 39490166)
- Ascorbic Acid inhibits the reaction [sodium arsenite results in increased positive regulation of reactive oxygen species biosynthetic process], in Bronchi, Epithelial Cells, Cell Line, Transformed (PMID 33388378)
- Ascorbic Acid inhibits the reaction [sodium arsenite results in increased positive regulation of reactive oxygen species biosynthetic process], in U937 Cells (PMID 28703385)
- [Cadmium Chloride co-treated with sodium arsenite] results in increased positive regulation of reactive oxygen species biosynthetic process, in Trophoblasts, Cell Line, Tumor (PMID 29408318)
- CAT protein inhibits the reaction [sodium arsenite results in increased positive regulation of reactive oxygen species biosynthetic process], in U937 Cells (PMID 28703385)
- Chalcone analog inhibits the reaction [sodium arsenite results in increased positive regulation of reactive oxygen species biosynthetic process], in Bronchi, Epithelial Cells, Cell Line, Transformed (PMID 31299238)
- Drugs, Chinese Herbal inhibits the reaction [sodium arsenite results in increased positive regulation of reactive oxygen species biosynthetic process], in Hep G2 Cells (PMID 28757890)
- Enalapril inhibits the reaction [sodium arsenite results in increased positive regulation of reactive oxygen species biosynthetic process], in Human Umbilical Vein Endothelial Cells (PMID 28973481)
- epigallocatechin gallate inhibits the reaction [sodium arsenite results in increased positive regulation of reactive oxygen species biosynthetic process], in Kidney, Cell Line, Tumor, Kidney Tubules, Proximal, Cell Line (PMID 38146662)
- ERN1 affects the reaction [sodium arsenite results in increased positive regulation of reactive oxygen species biosynthetic process], in Human Umbilical Vein Endothelial Cells (PMID 28973481)
- F2RL2 protein inhibits the reaction [sodium arsenite results in increased positive regulation of reactive oxygen species biosynthetic process], in Embryo, Mammalian, Brain, Neural Stem Cells, Cell Line (PMID 37939567)
- HIF1A affects the reaction [sodium arsenite results in increased positive regulation of reactive oxygen species biosynthetic process], in Human Umbilical Vein Endothelial Cells (PMID 28973481)
- [HRAS protein mutant form results in increased susceptibility to sodium arsenite] which affects positive regulation of reactive oxygen species biosynthetic process, in Urinary Bladder, Epithelium, Cells, Cultured (PMID 25199681)
- Matrines inhibits the reaction [sodium arsenite results in increased positive regulation of reactive oxygen species biosynthetic process], in Ureter, Epithelial Cells, Cell Line, Transformed (PMID 39201564)
- NOX4 protein promotes the reaction [sodium arsenite results in increased positive regulation of reactive oxygen species biosynthetic process], in Hep G2 Cells (PMID 27286880)
- PANX2 protein inhibits the reaction [sodium arsenite results in increased positive regulation of reactive oxygen species biosynthetic process], in Embryo, Mammalian, Brain, Neural Stem Cells, Cell Line (PMID 37939567)
- protocatechualdehyde inhibits the reaction [sodium arsenite results in increased positive regulation of reactive oxygen species biosynthetic process], in Erythrocytes (PMID 29732668)
- Rotenone inhibits the reaction [sodium arsenite results in increased positive regulation of reactive oxygen species biosynthetic process], in U937 Cells (PMID 28703385)
- sodium arsenite affects positive regulation of reactive oxygen species biosynthetic process, in Endothelial Cells, Cell Line (PMID 9176145)
- sodium arsenite affects positive regulation of reactive oxygen species biosynthetic process, in Embryonic Structures, Lung, Fibroblasts, Cell Line (PMID 17479414)
- sodium arsenite affects positive regulation of reactive oxygen species biosynthetic process, in Hepatocytes, Cell Line (PMID 19536524)
- sodium arsenite affects positive regulation of reactive oxygen species biosynthetic process, in Kidney Tubules, Proximal, Epithelial Cells, Cell Line (PMID 24961358)
- [sodium arsenite co-treated with TNF protein] affects positive regulation of reactive oxygen species biosynthetic process, in Endothelial Cells, Cell Line (PMID 9176145)
- sodium arsenite promotes the reaction [Vitamin K 3 results in increased positive regulation of reactive oxygen species biosynthetic process], in HeLa Cells (PMID 24106086)
- sodium arsenite results in increased positive regulation of reactive oxygen species biosynthetic process, in Lung, Cell Line, Tumor (PMID 24004876)
- sodium arsenite results in increased positive regulation of reactive oxygen species biosynthetic process, in Erythrocytes (PMID 29732668)
- sodium arsenite results in increased positive regulation of reactive oxygen species biosynthetic process, in HEK293 Cells (PMID 27068294)
- sodium arsenite results in increased positive regulation of reactive oxygen species biosynthetic process, in Bronchi, Epithelial Cells, Cell Line, Transformed (PMID 27774770, 31299238, 33388378)
- sodium arsenite results in increased positive regulation of reactive oxygen species biosynthetic process, in Kidney Tubules, Proximal, Epithelial Cells, Cell Line (PMID 26404762)
- sodium arsenite results in increased positive regulation of reactive oxygen species biosynthetic process, in Liver, Cell Line, Transformed (PMID 28512695)
- sodium arsenite results in increased positive regulation of reactive oxygen species biosynthetic process, in Hep G2 Cells (PMID 25194983, 27286880, 28757890)
- sodium arsenite results in increased positive regulation of reactive oxygen species biosynthetic process, in Human Umbilical Vein Endothelial Cells (PMID 28973481)
- sodium arsenite results in increased positive regulation of reactive oxygen species biosynthetic process, in Keratinocytes, Cell Line (PMID 29081891)
- sodium arsenite results in increased positive regulation of reactive oxygen species biosynthetic process, in THP-1 Cells, Macrophages (PMID 31150806)
- sodium arsenite results in increased positive regulation of reactive oxygen species biosynthetic process, in U937 Cells (PMID 28703385)
- sodium arsenite results in increased positive regulation of reactive oxygen species biosynthetic process, in HeLa Cells (PMID 24106086)
- sodium arsenite results in increased positive regulation of reactive oxygen species biosynthetic process, in Ovary, Ovarian Follicle, Granulosa Cells, Cell Line, Tumor (PMID 39490100)
- sodium arsenite results in increased positive regulation of reactive oxygen species biosynthetic process, in Bone Marrow, Epithelial Cells, Cell Line, Tumor (PMID 39265400)
- sodium arsenite results in increased positive regulation of reactive oxygen species biosynthetic process, in HaCaT Cells (PMID 39490166)
- sodium arsenite results in increased positive regulation of reactive oxygen species biosynthetic process, in Ureter, Epithelial Cells, Cell Line, Transformed (PMID 39201564)
- sodium arsenite results in increased positive regulation of reactive oxygen species biosynthetic process, in Kidney, Cell Line, Tumor, Kidney Tubules, Proximal, Cell Line (PMID 38146662)
- sodium arsenite results in increased positive regulation of reactive oxygen species biosynthetic process, in Embryo, Mammalian, Brain, Neural Stem Cells, Cell Line (PMID 37939567)
- [sodium arsenite results in increased positive regulation of reactive oxygen species biosynthetic process] which results in increased abundance of Hydrogen Peroxide, in U937 Cells, Mitochondria (PMID 28703385)
- [sodium arsenite results in increased positive regulation of reactive oxygen species biosynthetic process] which results in increased abundance of Superoxides, in U937 Cells, Mitochondria (PMID 28703385)
- sulforaphane inhibits the reaction [sodium arsenite results in increased positive regulation of reactive oxygen species biosynthetic process], in Bronchi, Epithelial Cells, Cell Line, Transformed (PMID 27774770, 31299238)
- TET1 protein inhibits the reaction [sodium arsenite results in increased positive regulation of reactive oxygen species biosynthetic process], in Bronchi, Epithelial Cells, Cell Line, Transformed (PMID 33388378)
- TET2 protein inhibits the reaction [sodium arsenite results in increased positive regulation of reactive oxygen species biosynthetic process], in Bronchi, Epithelial Cells, Cell Line, Transformed (PMID 33388378)
- tetramethylpyrazine inhibits the reaction [sodium arsenite affects positive regulation of reactive oxygen species biosynthetic process], in Kidney Tubules, Proximal, Epithelial Cells, Cell Line (PMID 24961358)
- tetramethylpyrazine inhibits the reaction [sodium arsenite results in increased positive regulation of reactive oxygen species biosynthetic process], in Kidney Tubules, Proximal, Epithelial Cells, Cell Line (PMID 26404762)
- Unithiol inhibits the reaction [sodium arsenite results in increased positive regulation of reactive oxygen species biosynthetic process], in Hep G2 Cells (PMID 25194983)
- Valsartan inhibits the reaction [sodium arsenite results in increased positive regulation of reactive oxygen species biosynthetic process], in Human Umbilical Vein Endothelial Cells (PMID 28973481)
- Vitamin K 3 promotes the reaction [sodium arsenite results in increased positive regulation of reactive oxygen species biosynthetic process], in HeLa Cells (PMID 24106086)
- XBP1 affects the reaction [sodium arsenite results in increased positive regulation of reactive oxygen species biosynthetic process], in Human Umbilical Vein Endothelial Cells (PMID 28973481)
- YTHDF2 promotes the reaction [sodium arsenite results in increased positive regulation of reactive oxygen species biosynthetic process], in HaCaT Cells (PMID 39490166)
- zinc protoporphyrin promotes the reaction [sodium arsenite results in increased positive regulation of reactive oxygen species biosynthetic process], in Kidney Tubules, Proximal, Epithelial Cells, Cell Line (PMID 26404762)
- sodium arsenite results in increased positive regulation of receptor signaling pathway via JAK-STAT, in Ureter, Urothelium, Cell Line, Transformed (PMID 28444938)
- Acetylcysteine inhibits the reaction [sodium arsenite affects positive regulation of release of cytochrome c from mitochondria], in Hepatocytes, Cell Line (PMID 19536524)
- CASP3 protein affects the reaction [sodium arsenite affects positive regulation of release of cytochrome c from mitochondria], in Embryonic Structures, Neural Stem Cells, Cell Line (PMID 23219847)
- CASP9 protein affects the reaction [sodium arsenite affects positive regulation of release of cytochrome c from mitochondria], in Embryonic Structures, Neural Stem Cells, Cell Line (PMID 23219847)
- Cyclosporine inhibits the reaction [sodium arsenite results in increased positive regulation of release of cytochrome c from mitochondria], in U937 Cells (PMID 28703385)
- Rotenone inhibits the reaction [sodium arsenite results in increased positive regulation of release of cytochrome c from mitochondria], in U937 Cells (PMID 28703385)
- sodium arsenite affects positive regulation of release of cytochrome c from mitochondria, in Embryonic Structures, Neural Stem Cells, Cell Line (PMID 23219847)
- sodium arsenite affects positive regulation of release of cytochrome c from mitochondria, in Hepatocytes, Cell Line (PMID 19536524)
- sodium arsenite results in increased positive regulation of release of cytochrome c from mitochondria, in U937 Cells (PMID 28703385)
- sodium arsenite inhibits the reaction [Etoposide results in increased positive regulation of response to DNA damage stimulus], in Jurkat Cells (PMID 32866568)
- sodium arsenite inhibits the reaction [Etoposide results in increased positive regulation of response to DNA damage stimulus], in THP-1 Cells (PMID 32866568)
- sodium arsenite inhibits the reaction [[Etoposide results in increased positive regulation of response to DNA damage stimulus] which results in increased activity of PARP1 protein], in Jurkat Cells (PMID 32866568)
- sodium arsenite inhibits the reaction [[Etoposide results in increased positive regulation of response to DNA damage stimulus] which results in increased activity of PARP1 protein], in THP-1 Cells (PMID 32866568)
- sodium arsenite inhibits the reaction [Trioxsalen results in increased positive regulation of response to DNA damage stimulus], in HeLa Cells (PMID 28535027)
- sodium arsenite inhibits the reaction [[Trioxsalen results in increased positive regulation of response to DNA damage stimulus] which affects the localization of FANCD2 protein], in HeLa Cells (PMID 28535027)
- sodium arsenite results in increased positive regulation of response to DNA damage stimulus, in Jurkat Cells (PMID 32866568)
- [sodium arsenite results in increased activity of ABCF1 protein] which results in increased positive regulation of RNA binding, in MCF-7 Cells (PMID 30528433)
- [sodium arsenite results in increased activity of ATXN2L protein] which results in increased positive regulation of RNA binding, in MCF-7 Cells (PMID 30528433)
- [sodium arsenite results in increased activity of CCDC9 protein] which results in increased positive regulation of RNA binding, in MCF-7 Cells (PMID 30528433)
- [sodium arsenite results in increased activity of CPSF6 protein] which results in increased positive regulation of RNA binding, in MCF-7 Cells (PMID 30528433)
- [sodium arsenite results in increased activity of CPSF7 protein] which results in increased positive regulation of RNA binding, in MCF-7 Cells (PMID 30528433)
- [sodium arsenite results in increased activity of DDX20 protein] which results in increased positive regulation of RNA binding, in MCF-7 Cells (PMID 30528433)
- [sodium arsenite results in increased activity of DHX15 protein] which results in increased positive regulation of RNA binding, in MCF-7 Cells (PMID 30528433)
- [sodium arsenite results in increased activity of DHX29 protein] which results in increased positive regulation of RNA binding, in MCF-7 Cells (PMID 30528433)
- [sodium arsenite results in increased activity of DHX36 protein] which results in increased positive regulation of RNA binding, in MCF-7 Cells (PMID 30528433)
- [sodium arsenite results in increased activity of DHX57 protein] which results in increased positive regulation of RNA binding, in MCF-7 Cells (PMID 30528433)
- [sodium arsenite results in increased activity of DNAJC2 protein] which results in increased positive regulation of RNA binding, in MCF-7 Cells (PMID 30528433)
- [sodium arsenite results in increased activity of DSG2 protein] which results in increased positive regulation of RNA binding, in MCF-7 Cells (PMID 30528433)
- [sodium arsenite results in increased activity of EEF2 protein] which results in increased positive regulation of RNA binding, in MCF-7 Cells (PMID 30528433)
- [sodium arsenite results in increased activity of EIF2A protein] which results in increased positive regulation of RNA binding, in MCF-7 Cells (PMID 30528433)
- [sodium arsenite results in increased activity of EIF2S2 protein] which results in increased positive regulation of RNA binding, in MCF-7 Cells (PMID 30528433)
- [sodium arsenite results in increased activity of EIF3A protein] which results in increased positive regulation of RNA binding, in MCF-7 Cells (PMID 30528433)
- [sodium arsenite results in increased activity of EIF3G protein] which results in increased positive regulation of RNA binding, in MCF-7 Cells (PMID 30528433)
- [sodium arsenite results in increased activity of EIF3J protein] which results in increased positive regulation of RNA binding, in MCF-7 Cells (PMID 30528433)
- [sodium arsenite results in increased activity of EIF4A1 protein] which results in increased positive regulation of RNA binding, in MCF-7 Cells (PMID 30528433)
- [sodium arsenite results in increased activity of EIF4B protein] which results in increased positive regulation of RNA binding, in MCF-7 Cells (PMID 30528433)
- [sodium arsenite results in increased activity of EIF4G1 protein] which results in increased positive regulation of RNA binding, in MCF-7 Cells (PMID 30528433)
- [sodium arsenite results in increased activity of EIF4G2 protein] which results in increased positive regulation of RNA binding, in MCF-7 Cells (PMID 30528433)
- [sodium arsenite results in increased activity of EIF5 protein] which results in increased positive regulation of RNA binding, in MCF-7 Cells (PMID 30528433)
- [sodium arsenite results in increased activity of EXOSC2 protein] which results in increased positive regulation of RNA binding, in MCF-7 Cells (PMID 30528433)
- [sodium arsenite results in increased activity of FAM98A protein] which results in increased positive regulation of RNA binding, in MCF-7 Cells (PMID 30528433)
- [sodium arsenite results in increased activity of FAM98B protein] which results in increased positive regulation of RNA binding, in MCF-7 Cells (PMID 30528433)
- [sodium arsenite results in increased activity of FARSB protein] which results in increased positive regulation of RNA binding, in MCF-7 Cells (PMID 30528433)
- [sodium arsenite results in increased activity of FXR2 protein] which results in increased positive regulation of RNA binding, in MCF-7 Cells (PMID 30528433)
- [sodium arsenite results in increased activity of G3BP2 protein] which results in increased positive regulation of RNA binding, in MCF-7 Cells (PMID 30528433)
- [sodium arsenite results in increased activity of GEMIN5 protein] which results in increased positive regulation of RNA binding, in MCF-7 Cells (PMID 30528433)
- [sodium arsenite results in increased activity of HDLBP protein] which results in increased positive regulation of RNA binding, in MCF-7 Cells (PMID 30528433)
- [sodium arsenite results in increased activity of LSG1 protein] which results in increased positive regulation of RNA binding, in MCF-7 Cells (PMID 30528433)
- [sodium arsenite results in increased activity of NAA15 protein] which results in increased positive regulation of RNA binding, in MCF-7 Cells (PMID 30528433)
- [sodium arsenite results in increased activity of NCBP1 protein] which results in increased positive regulation of RNA binding, in MCF-7 Cells (PMID 30528433)
- [sodium arsenite results in increased activity of NMD3 protein] which results in increased positive regulation of RNA binding, in MCF-7 Cells (PMID 30528433)
- [sodium arsenite results in increased activity of NMT1 protein] which results in increased positive regulation of RNA binding, in MCF-7 Cells (PMID 30528433)
- [sodium arsenite results in increased activity of NONO protein] which results in increased positive regulation of RNA binding, in MCF-7 Cells (PMID 30528433)
- [sodium arsenite results in increased activity of NUDT21 protein] which results in increased positive regulation of RNA binding, in MCF-7 Cells (PMID 30528433)
- [sodium arsenite results in increased activity of PA2G4 protein] which results in increased positive regulation of RNA binding, in MCF-7 Cells (PMID 30528433)
- [sodium arsenite results in increased activity of PSPC1 protein] which results in increased positive regulation of RNA binding, in MCF-7 Cells (PMID 30528433)
- [sodium arsenite results in increased activity of RACK1 protein] which results in increased positive regulation of RNA binding, in MCF-7 Cells (PMID 30528433)
- [sodium arsenite results in increased activity of RBM26 protein] which results in increased positive regulation of RNA binding, in MCF-7 Cells (PMID 30528433)
- [sodium arsenite results in increased activity of RPL10A protein] which results in increased positive regulation of RNA binding, in MCF-7 Cells (PMID 30528433)
- [sodium arsenite results in increased activity of RPL15 protein] which results in increased positive regulation of RNA binding, in MCF-7 Cells (PMID 30528433)
- [sodium arsenite results in increased activity of RPL17 protein] which results in increased positive regulation of RNA binding, in MCF-7 Cells (PMID 30528433)
- [sodium arsenite results in increased activity of RPL18 protein] which results in increased positive regulation of RNA binding, in MCF-7 Cells (PMID 30528433)
- [sodium arsenite results in increased activity of RPL19 protein] which results in increased positive regulation of RNA binding, in MCF-7 Cells (PMID 30528433)
- [sodium arsenite results in increased activity of RPL21 protein] which results in increased positive regulation of RNA binding, in MCF-7 Cells (PMID 30528433)
- [sodium arsenite results in increased activity of RPL23A protein] which results in increased positive regulation of RNA binding, in MCF-7 Cells (PMID 30528433)
- [sodium arsenite results in increased activity of RPL23 protein] which results in increased positive regulation of RNA binding, in MCF-7 Cells (PMID 30528433)
- [sodium arsenite results in increased activity of RPL26 protein] which results in increased positive regulation of RNA binding, in MCF-7 Cells (PMID 30528433)
- [sodium arsenite results in increased activity of RPL27A protein] which results in increased positive regulation of RNA binding, in MCF-7 Cells (PMID 30528433)
- [sodium arsenite results in increased activity of RPL28 protein] which results in increased positive regulation of RNA binding, in MCF-7 Cells (PMID 30528433)
- [sodium arsenite results in increased activity of RPL35A protein] which results in increased positive regulation of RNA binding, in MCF-7 Cells (PMID 30528433)
- [sodium arsenite results in increased activity of RPL38 protein] which results in increased positive regulation of RNA binding, in MCF-7 Cells (PMID 30528433)
- [sodium arsenite results in increased activity of RPL7A protein] which results in increased positive regulation of RNA binding, in MCF-7 Cells (PMID 30528433)
- [sodium arsenite results in increased activity of RPS13 protein] which results in increased positive regulation of RNA binding, in MCF-7 Cells (PMID 30528433)
